Dichlorvos
Anguilla anguilla, Comparative Toxicogenomics Database, MeSH D004006

Dichlorvos results in decreased activity of protein:
- ACHE, GSR (PMID 13677510)
- GCLC (PMID 14568351)

Dichlorvos results in decreased expression of protein:
- GSR (PMID 14568351)

Interactions in context:
- Acetylcysteine inhibits the reaction [Dichlorvos results in decreased activity of ACHE protein] (PMID 13677510)
- Acetylcysteine inhibits the reaction [Dichlorvos results in decreased activity of GCLC protein] (PMID 14568351)
- Acetylcysteine inhibits the reaction [Dichlorvos results in decreased activity of GSR protein] (PMID 13677510)
- Acetylcysteine inhibits the reaction [Dichlorvos results in decreased expression of GSR protein] (PMID 14568351)
